# VEGFA

Ligands:
- Approved drug: pegaptanib (antagonist, inhibition, selective; human; PMID 15625332, 15660527)
- Approved drug: bevacizumab (antibody, binding, selective; pIC50 8.0-8.3; human)
- Approved drug: brolucizumab (antibody, binding, selective; pKd 8.8; human)
- Approved drug: faricimab (antibody, binding, selective; pKd 8.5; human; PMID 27742718)
- Approved drug: ranibizumab (antibody, binding, selective; pKd 9.8; human)
- Approved drug: suvemcitug (antibody, binding, selective; pKd 10.9; human; PMID 41514054)
- Approved drug: aflibercept (fusion protein, inhibition, selective; human; PMID 24179482, 24144450, 19236257)
- Approved drug: conbercept (fusion protein, inhibition; pIC50 11.0; human; PMID 18246030)
- tovecimig (antibody, binding, selective; human; PMID 38861293)
- vanucizumab (antibody, binding, selective; pKd 10.0; human)
- abicipar pegol (inhibitor, inhibition, selective; pKd 11.7; human; PMID 23218689)